LldR - Corynebacteriaceae
Corynebacteriaceae, RegPrecise 3

Biological process: Lactate utilization
Effector: L-lactate
Regulator family: GntR/Others
Regulator type: Transcription factor
Regulation mode: repressor
Genomes: Corynebacterium efficiens YS-314 (8 genes); Corynebacterium glutamicum ATCC 13032 (12 genes); Corynebacterium diphtheriae NCTC 13129 (5 genes)
Most common sites: TGTGGTCTGACCACA, CATGGCCTGACCACA, AGTGGTCCGGCCAGA, TCTGGCCGGACCACT, TACGGTTCTTCCACA, TGTGGTCTGACCATG

Regulated gene orthologs, most conserved first:
- lldD (L-lactate dehydrogenase (EC 1.1.2.3)): 2 of 3 genomes (CE2762, cg3227)
- ldhA (L-lactate dehydrogenase (EC 1.1.1.27)): 2 of 3 genomes (CE2753, cg3219)
- CE2754 (conserved membrane-spanning protein): 2 of 3 genomes (CE2754, cg3220)
- CE2755 (phosphoglycolate phosphatase): 2 of 3 genomes (CE2755, cg3221)
- CE2756 (NADPH-dependent FMN reductase): 2 of 3 genomes (CE2756, cg3223)
- lldR (Lactate-responsive regulator LldR in Actinobacteria, GntR family): 2 of 3 genomes (CE2757, cg3224)
- CE2758 (hypothetical protein): 2 of 3 genomes (CE2758, cg3225)
- fruR (Fructose utilization transcriptional regulator FruR, DeoR family): 1 of 3 genomes (cg2118)
- pfkB (1-phosphofructokinase): 1 of 3 genomes (cg2119)
- ptsF (Fructose-specific PTS, IIABC component): 1 of 3 genomes (cg2120)
- ptsH (Phosphocarrier protein of PTS system): 1 of 3 genomes (cg2121)
- cg3226 (L-lactate permease, PF00083 family): 1 of 3 genomes (cg3226)
- lldE (Predicted L-lactate dehydrogenase, Fe-S oxidoreductase subunit YkgE): 1 of 3 genomes (DIP1032)
- lldF (Predicted L-lactate dehydrogenase, Iron-sulfur cluster-binding subunit YkgF): 1 of 3 genomes (DIP1031)
- lldG (Predicted L-lactate dehydrogenase, hypothetical protein subunit YkgG): 1 of 3 genomes (DIP1030)
- lldP (L-lactate permease): 1 of 3 genomes (DIP1033)
